UDP-glucose:ditrans,octacis-undecaprenyl-phosphate glucose phosphotransferase
KEGG reaction R09641

Equation
UDP-glucose + di-trans,poly-cis-Undecaprenyl phosphate <=> UMP + alpha-D-Glucopyranosyl-diphospho-ditrans,octacis-undecaprenol

Compounds
- UDP-glucose (C00029, C15H24N2O17P2)
- UMP (C00105, C9H13N2O9P)
- di-trans,poly-cis-Undecaprenyl phosphate (C17556, C55H91O4P)
- alpha-D-Glucopyranosyl-diphospho-ditrans,octacis-undecaprenol (C19772, C61H102O12P2)

Substrate-product pairs
- UDP-glucose / UMP (RC00002)
- di-trans,poly-cis-Undecaprenyl phosphate / alpha-D-Glucopyranosyl-diphospho-ditrans,octacis-undecaprenol (RC00002)

Enzymes
- undecaprenyl-phosphate glucose phosphotransferase (EC 2.7.8.31)

Orthologs
- undecaprenyl-phosphate glucose phosphotransferase (gumD, K13656)
